# DNA-dependent protein kinase complex
Organism: Homo sapiens
Complex Portal accession: CPX-3403
Also called: DNA-PK; PRKDC:XRCC5:XRCC6 heterotrimer; DNA-PKc:Ku70:Ku80 heterotrimer
Assembly: Heterotrimer

Serine/threonine-protein kinase complex, central to the nonhomologous end joining (NHEJ) DNA-repair pathway, which rejoins double-strand breaks. It is also required for V(D)J recombination, a process that utilizes NHEJ to promote immune system diversity. Directly impacts transcriptional regulation, in part potentially by phosphorylating the C-terminal domain of RNA polymerse II. The XRCC5/6 heterodimer binds ends of dsDNA and both recruits PRKDC to DNA double strand breaks and stimulates its kinase activity.

Properties: The structure of PRKDC consists of an N-terminal region, a circular cradle unit, and the kinase head domain. The N-terminal L-shaped region is further divided into the arm (residues 1-400) and the bridge (residues 401-890). The bridge connects to the top of the circular cradle and contacts the C-terminal head region. A front aperture is formed by the circular cradle and a bottom aperture is formed by the arm and the bottom part of the circular cradle and both are large enough to allow the passage of dsDNA. The XRCC5 globular domain binds at the arm region of PRKDCs, which is adjacent to the general location of the XRCC6/XRCC5 DNA-binding domains. The long flexible linker between the XRCC5 C-terminal region and the core XRCC6/XRCC5 DNA-binding domains may allow concerted DNA binding and XRCC translocation.

Gene Ontology: DNA-dependent protein kinase activity (GO:0004677); ATP binding (GO:0005524); double-stranded DNA binding (GO:0003690); DNA-dependent protein kinase complex (GO:0070418); double-strand break repair via nonhomologous end joining (GO:0006303)

Components:
- the complex Ku70:Ku80 complex (CPX-1993), 1 copy
- PRKDC (DNA-dependent protein kinase catalytic subunit, UniProt P78527), 1 copy

All protein subunits: PRKDC, XRCC5, XRCC6
EC: 2.7.11.1, 3.6.4
Rhea reactions: RHEA:17989, RHEA:46608
Reactome: R-HSA-75907
PDB structures: 1jeq, 1jey
EMDB maps: EMD-6803
ChEMBL targets: CHEMBL4106136
Evidence: physical interaction evidence used in manual assertion (ECO:0000353); wwpdb:5y3r
References: PMID 25550082